octanal + NAD(+) + H2O = octanoate + NADH + 2 H(+)
Rhea reaction RHEA:44100

Left side:
- octanal: CHEBI:17935; formula C8H16O, charge 0; SMILES CCCCCCCC=O
- NAD(+) [NAD(1−)]: CHEBI:57540; formula C21H26N7O14P2, charge -1; SMILES NC(=O)c1ccc[n+]([C@@H]2O[C@H](COP(=O)([O-])OP(=O)([O-])OC[C@H]3O[C@@H](n4cnc5c(N)ncnc54)[C@H](O)[C@@H]3O)[C@@H](O)[C@H]2O)c1
- H2O [water]: CHEBI:15377; formula H2O, charge 0; SMILES O
Right side:
- octanoate: CHEBI:25646; formula C8H15O2, charge -1; SMILES CCCCCCCC(=O)[O-]
- NADH [NADH(2−)]: CHEBI:57945; formula C21H27N7O14P2, charge -2; SMILES NC(=O)C1=CN([C@@H]2O[C@H](COP(=O)([O-])OP(=O)([O-])OC[C@H]3O[C@@H](n4cnc5c(N)ncnc54)[C@H](O)[C@@H]3O)[C@@H](O)[C@H]2O)C=CC1
- 2 x H(+) [hydron]: CHEBI:15378; formula H, charge 1; SMILES [H+]
Reaction SMILES (left to right): [H]C(=O)CCCCCCC.NC(=O)C1=CC=C[N+]([C@@H]2O[C@H](COP(=O)([O-])OP(=O)([O-])OC[C@H]3O[C@@H](N4C=NC5=C4N=CN=C5N)[C@H](O)[C@@H]3O)[C@@H](O)[C@H]2O)=C1.[H]O[H]>>CCCCCCCC(=O)[O-].NC(=O)C1=CN([C@@H]2O[C@H](COP(=O)([O-])OP(=O)([O-])OC[C@H]3O[C@@H](N4C=NC5=C4N=CN=C5N)[C@H](O)[C@@H]3O)[C@@H](O)[C@H]2O)C=CC1.[H+].[H+]
Status: approved, chemically balanced.
Gene Ontology function: GO:0052814 medium-chain fatty aldehyde dehydrogenase (NAD+) activity
Cross-references: MetaCyc R222-RXN
Specific form of: a medium-chain fatty aldehyde + NAD(+) + H2O = a medium-chain fatty acid + NADH + 2 H(+) (RHEA:69763)

Enzymes curated in Swiss-Prot (32 proteins, 13 organisms):
- Homo sapiens (Human): ALDH1A1, Aldehyde dehydrogenase 1A1 (P00352; physiological direction left-to-right; experimental; PMID:36966166); ALDH3A1, Aldehyde dehydrogenase 3A1 (P30838; physiological direction left-to-right; experimental; PMID:36966166); ALDH3B1, Aldehyde dehydrogenase family 3 member B1 (P43353; physiological direction left-to-right; experimental; PMID:17382292, PMID:23721920); ALDH3B2, Aldehyde dehydrogenase family 3 member B2 (P48448; physiological direction left-to-right; by similarity); ALDH7A1, Alpha-aminoadipic semialdehyde dehydrogenase (P49419; physiological direction left-to-right; experimental; PMID:20207735, PMID:21338592); ALDH3A2, Aldehyde dehydrogenase family 3 member A2 (P51648; experimental; PMID:18035827, PMID:25047030, PMID:9133646)
- Mus musculus (Mouse): Aldh3b2, Aldehyde dehydrogenase family 3 member B2 (E9Q3E1; physiological direction left-to-right; experimental; PMID:25286108); Aldh3b3, Aldehyde dehydrogenase family 3 member B3 (J3QMK6; experimental; PMID:25286108); Aldh1a1, Aldehyde dehydrogenase 1A1 (P24549; physiological direction left-to-right; by similarity); Aldh3a1, Aldehyde dehydrogenase 3A1 (P47739; physiological direction left-to-right; experimental; PMID:25286108); Aldh3a2, Aldehyde dehydrogenase family 3 member A2 (P47740; experimental; PMID:25286108); Aldh3b1, Aldehyde dehydrogenase family 3 member B1 (Q80VQ0; physiological direction left-to-right; experimental; PMID:25286108); Aldh7a1, Alpha-aminoadipic semialdehyde dehydrogenase (Q9DBF1; physiological direction left-to-right; by similarity)
- Bos taurus (Bovine): ALDH3A1, Aldehyde dehydrogenase 3A1 (P30907; physiological direction left-to-right; by similarity); ALDH1A1, Aldehyde dehydrogenase 1A1 (P48644; physiological direction left-to-right; by similarity); ALDH3B1, Aldehyde dehydrogenase family 3 member B1 (Q1JPA0; physiological direction left-to-right; by similarity); ALDH7A1, Alpha-aminoadipic semialdehyde dehydrogenase (Q2KJC9; physiological direction left-to-right; by similarity)
- Canis lupus familiaris (Dog) (Canis familiaris): ALDH3A1, Aldehyde dehydrogenase 3A1 (A3RF36; physiological direction left-to-right; by similarity)
- Danio rerio (Zebrafish) (Brachydanio rerio): aldh7a1, Alpha-aminoadipic semialdehyde dehydrogenase (A0A8M1PLI9; physiological direction left-to-right; by similarity)
- Equus caballus (Horse): ALDH1A1, Aldehyde dehydrogenase 1A1 (P15437; physiological direction left-to-right; by similarity)
- Gallus gallus (Chicken): ALDH1A1, Aldehyde dehydrogenase 1A1 (P27463; physiological direction left-to-right; by similarity)
- Macaca fascicularis (Crab-eating macaque) (Cynomolgus monkey): ALDH3A2, Aldehyde dehydrogenase family 3 member A2 (Q60HH8; by similarity); ALDH1A1, Aldehyde dehydrogenase 1A1 (Q8HYE4; physiological direction left-to-right; by similarity)
- Mesocricetus auratus (Golden hamster): ALDH1A1, Aldehyde dehydrogenase 1A1 (P86886; physiological direction left-to-right; by similarity)
- Oryctolagus cuniculus (Rabbit): ALDH1A1, Aldehyde dehydrogenase 1A1 (Q8MI17; physiological direction left-to-right; by similarity)
- Ovis aries (Sheep): ALDH1A1, Aldehyde dehydrogenase 1A1 (P51977; physiological direction left-to-right; by similarity)
- Pongo abelii (Sumatran orangutan) (Pongo pygmaeus abelii): ALDH3A2, Aldehyde dehydrogenase family 3 member A2 (Q5RF60; by similarity)
- Rattus norvegicus (Rat): Aldh3a1, Aldehyde dehydrogenase 3A1 (P11883; physiological direction left-to-right; by similarity); Aldh3a2, Aldehyde dehydrogenase family 3 member A2 (P30839; by similarity); Aldh1a1, Aldehyde dehydrogenase 1A1 (P51647; physiological direction left-to-right; by similarity); Aldh3b1, Aldehyde dehydrogenase family 3 member B1 (Q5XI42; physiological direction left-to-right; by similarity); Aldh7a1, Alpha-aminoadipic semialdehyde dehydrogenase (Q64057; physiological direction left-to-right; by similarity)

Literature: PMID:18035827, PMID:20207735, PMID:21338592, PMID:25047030, PMID:25286108
